Organism: Prochlorococcus marinus (strain MIT 9313)

Sub-pathway: pyridoxal 5'-phosphate from pyridoxamine 5'-phosphate
Step 1 of 1: Pyridoxine/pyridoxamine 5'-phosphate oxidase, gene pdxH (PMT_2199), UniProt Q7V3Y6, EC 1.4.3.5
  pyridoxamine 5'-phosphate + O2 + H2O = pyridoxal 5'-phosphate + H2O2 + NH4(+) [RHEA:15817]
  pyridoxine 5'-phosphate + O2 = pyridoxal 5'-phosphate + H2O2 [RHEA:15149]
  Cofactors: FMN
  Function: Catalyzes the oxidation of either pyridoxine 5'-phosphate (PNP) or pyridoxamine 5'-phosphate (PMP) into pyridoxal 5'-phosphate (PLP).
  Evidence for the pathway: by sequence model

Sub-pathway: pyridoxal 5'-phosphate from pyridoxine 5'-phosphate
Step 1 of 1: Pyridoxine/pyridoxamine 5'-phosphate oxidase, gene pdxH (PMT_2199), UniProt Q7V3Y6, EC 1.4.3.5
  pyridoxamine 5'-phosphate + O2 + H2O = pyridoxal 5'-phosphate + H2O2 + NH4(+) [RHEA:15817]
  pyridoxine 5'-phosphate + O2 = pyridoxal 5'-phosphate + H2O2 [RHEA:15149]
  Cofactors: FMN
  Function: Catalyzes the oxidation of either pyridoxine 5'-phosphate (PNP) or pyridoxamine 5'-phosphate (PMP) into pyridoxal 5'-phosphate (PLP).
  Evidence for the pathway: by sequence model

Pathway: pyridoxal 5'-phosphate salvage (cofactor metabolism) in Prochlorococcus marinus (strain MIT 9313).
